Organism: Homo sapiens
Category: Metabolite Pathway / Drug Action

## Summary
Trastuzumab is a recombinant humanized IgG1 monoclonal antibody to the human epidermal growth factor receptor 2 (HER2) that is administered intravenously for the treatment of HER2 positive breast cancer (adjuvant therapy), metastatic HER2-positive breast cancer and HER2 positive gastric cancer. HER-2 is over expressed in these cancer cells and therefore trastuzumab targets these cancer cells over normal cells. The HER-2 receptor is a transmembrane tyrosine kinase receptor that consists of an extracellular ligand-binding domain, a transmembrane region, and an intracellular or cytoplasmic tyrosine kinase domain. HER-2 forms heterodimers with other EGFR proteins such as HER-1, HER-2 or HER-4 when they bind to ligands or may form homodimers with other HER-2 proteins. Following dimerization, transphosphorylation/ autophosphorylation of the tyrosine residues on the cytoplasmic domain of these receptors occurs. This activates a number of intracellular signaling pathways such as the raf/MAPK pathway, PI3K/akt pathway and PLC/PKC pathway. The activation of these pathways recruits nuclear factors that regulate genes involved in cell-cycle progression, proliferation, growth and survival. Trastuzumab binds to the extracellular domain of HER-2 and prevents dimerization. Inhibiting dimerization prevents the activation of the downstream intracellular signaling cascades initiated by the HER proteins. This therefore prevents the gene regulation necessary to promote cell-cycle progression, proliferation, growth and survival. Nuclear transcription affected by these pathways cannot occur, and therefore essential proteins are not produced. This causes cell cycle arrest and suppresses cell growth and proliferation and eventually the cancer cell undergoes apoptosis. Side effects such as headache, chills, cough, back pain, weakness and fatigue, upper respiratory symptoms including rhinitis and pharyngitis, angioedema, cardiotoxicity, anaphylaxis and GI disturbances including nausea, vomiting, abdominal pain, diarrhea.

## Proteins
Receptor tyrosine-protein kinase erbB-2 (ERBB2, P04626); Epidermal growth factor receptor (EGFR, P00533)

## Compounds and other labels in the diagram
Cell cycle; Cell survival; Growth Factor Receptors; Proliferation

## References
PMID 30335279, PMID 22720269, PMID 25276427, PMID 8104414, PMID 3003577, PMID 2999974

Pathway: Trastuzumab Action Pathway (New) (SMP0122855, PW124192)